Cholesterol biosynthesis
Canis familiaris pathway, WikiPathways WP1186
This pathway was inferred from Homo sapiens pathway WP197(r21093)] with a 82% conversion rate.
Classified as: cholesterol biosynthetic pathway

Cholesterol is a waxy steroid metabolite found in the cell membranes and transported in the blood plasma of all animals. It is an essential structural component of mammalian cell membranes, where it is required to establish proper membrane permeability and fluidity. In addition, cholesterol is an important component for the manufacture of bile acids, steroid hormones, and several fat-soluble vitamins. Cholesterol is the principal sterol synthesized by animals, but small quantities are synthesized in other eukaryotes, such as plants and fungi. It is almost completely absent among prokaryotes, which include bacteria.

Source: Wikipedia

Steps of the pathway:
- Fatty Acid Degradation -> Acetyl-CoA
- Acetyl-CoA -> HMG-CoA (stimulated by HMGCS1)
- HMG-CoA -> Mevalonic acid (stimulated by HMGCR)
- Mevalonic acid -> Mevalonic acid-5P (stimulated by MVK)
- Mevalonic acid-5P -> Mevalonic acid 5-pyrophosphate (stimulated by PMVK)
- Mevalonic acid 5-pyrophosphate -> isopentenyl pyrophosphate (stimulated by MVD)
- isopentenyl pyrophosphate -> farnesyl pyrophosphate (stimulated by FDPS)
- farnesyl pyrophosphate -> Squalene (stimulated by FDFT1)
- Squalene -> (S)-2,3-Epoxysqualene (stimulated by SQLE)
- (S)-2,3-Epoxysqualene -> Lanosterin (stimulated by LSS)
- Lanosterin -> Lathosterol (stimulated by (NSDHL, SC4MOL (MSMO1), LOC475225 (CYP51A1)); dashed line)
- Lathosterol -> 7-Dehydrocholesterol (stimulated by SC5DL)
- 7-Dehydrocholesterol -> Cholesterol (stimulated by DHCR7)
- Dimethylallylpyrophosphate <-> isopentenyl pyrophosphate (stimulated by IDI1)
- Dimethylallylpyrophosphate -> Geranyl-PP (stimulated by FDPS)
- Geranyl-PP -> farnesyl pyrophosphate (stimulated by FDPS)

Gene products (15): NSDHL, FDPS, HMGCS1, MSMO1, SQLE, IDI1, MVD, CYP51A1, HMGCR, DHCR7, PMVK, SC5D, FDFT1, LSS, MVK

Small molecules: (S)-2,3-Epoxysqualene, Mevalonic acid, farnesyl pyrophosphate, Lathosterol, Lanosterin, Mevalonic acid 5-pyrophosphate, 7-Dehydrocholesterol, isopentenyl pyrophosphate, HMG-CoA, Geranyl-PP, Cholesterol, Mevalonic acid-5P, Squalene, Acetyl-CoA, Dimethylallylpyrophosphate

Notes on components:
- NSDHL: NAD(P) dependent steroid dehydrogenase-like
References:
- Liu XY et al. (1999) The gene mutated in bare patches and striated mice encodes a novel 3beta-hydroxysteroid dehydrogenase. Nat Genet. PMID 10369263
- Gaylor JL (2002) Membrane-bound enzymes of cholesterol synthesis from lanosterol. Biochem Biophys Res Commun. PMID 11969204
- Bard M et al. (1996) Cloning and characterization of ERG25, the Saccharomyces cerevisiae gene encoding C-4 sterol methyl oxidase. Proc Natl Acad Sci U S A. PMID 8552601
- Ohashi M et al. (2003) Localization of mammalian NAD(P)H steroid dehydrogenase-like protein on lipid droplets. J Biol Chem. PMID 12837764
- Li L et al. (1996) Characterization of yeast methyl sterol oxidase (ERG25) and identification of a human homologue. J Biol Chem. PMID 8663358
- Sagami H et al. (1993) Geranylgeranyl diphosphate synthase catalyzing the single condensation between isopentenyl diphosphate and farnesyl diphosphate. J Biochem. PMID 8407863
- Noshiro M et al. (1997) Structural and evolutionary studies on sterol 14-demethylase P450 (CYP51), the most conserved P450 monooxygenase: I. Structural analyses of the gene and multiple sizes of mRNA. J Biochem. PMID 9498553